A pathway in Mus musculus.

Interactions (the order is not curated; it follows the arrows of the diagram):
1. (Plek, Ppp3ca, Prkcb1) leads to Anxiety related events
2. Serotonin leads to Serotonin Receptor Htr2a
3. Serotonin leads to Serotonin Receptor Htr2c
4. Serotonin leads to Serotonin Receptor Htr1a
5. Serotonin Receptor Htr2a leads to C-Fos
6. Serotonin Receptor Htr2a leads to Arc (PMID 20826676)
7. Arc leads to Prkcb1 (PMID 8190100)
8. Arc leads to Ppp3ca
9. Arc leads to Plek
10. Arc leads to (Plcd4, Grin2d, Nlgn1)
11. Serotonin Receptor Htr2c leads to C-Fos
12. Serotonin Receptor Htr2c leads to Arc (PMID 20826676)
13. Serotonin Receptor Htr1a leads to C-Fos
14. Serotonin Receptor Htr1a leads to Arc
15. ketanserin inhibits Serotonin Receptor Htr2a
16. ketanserin inhibits Serotonin Receptor Htr2c
17. ketanserin inhibits Serotonin Receptor Htr1a
18. CRF_MOUSE (Crh) leads to Crhr1
19. Crhr1 leads to Serotonin Receptor Htr2a (PMID 20383137)
20. Crhr1 leads to Serotonin Receptor Htr2c (PMID 20383137)

Genes and proteins (13): Htr2a, Arc, Htr2c, Htr1a, Fos, Plek, Ppp3ca, Prkcb, Plcd4, Grin2d, Nlgn1, Crhr1, Crh

Metabolites: Serotonin (HMDB0000259), ketanserin (CHEBI:6123)

This is the pathway: Serotonin and anxiety-related events
Mus musculus pathway, WikiPathways WP2140
Classified as: disease pathway; neuron; anxiety disorder; cerebral cortex neuron; signaling pathway

Stress and anxiety disorders are risk factors for depression and these behaviours are modulated by corticotropin releasing factor (CRFR1) and serotonin (5-HT2R) receptors. (Source: Berg et al "5-Hydroxytryptamine type 2A receptors regulate cyclic AMP accumulation in a neuronal cell line by protein kinase C-dependent and calcium/calmodulin-dependent mechanisms")

Diagram labels: Cell in PreFrontalCortex
References:
- Benekareddy M et al. (2010) Enhanced function of prefrontal serotonin 5-HT(2) receptors in a rat model of psychiatric vulnerability. J Neurosci. PMID 20826676
- Magalhaes AC et al. (2010) CRF receptor 1 regulates anxiety behavior via sensitization of 5-HT2 receptor signaling. Nat Neurosci. PMID 20383137
- Berg KA et al. (1994) 5-Hydroxytryptamine type 2A receptors regulate cyclic AMP accumulation in a neuronal cell line by protein kinase C-dependent and calcium/calmodulin-dependent mechanisms. Mol Pharmacol. PMID 8190100